MNXR125927: L-glutamine:phenylpyruvate aminotransferase

Reaction: 2-oxoglutaramate + L-phenylalanine = L-glutamine + 3-phenylpyruvate
Mass and charge balanced.
Compounds:
- 2-oxoglutaramate (MNXM1091725; chebi:16769), C5H6NO4, charge -1, SMILES NC(=O)CCC(=O)C(=O)[O-]
- L-phenylalanine (MNXM741664; chebi:58095), C9H11NO2, charge 0, SMILES [NH3+][C@@H](CC1=CC=CC=C1)C(=O)[O-]
- L-glutamine (MNXM37; chebi:58359), C5H10N2O3, charge 0, SMILES NC(=O)CC[C@H]([NH3+])C(=O)[O-]
- 3-phenylpyruvate (MNXM730221; chebi:18005), C9H7O3, charge -1, SMILES O=C([O-])C(=O)CC1=CC=CC=C1
EC numbers: 2.6.1.15 (glutamine--pyruvate transaminase); 2.6.1.64 (glutamine--phenylpyruvate transaminase)

The same reaction in each source database:
- KEGG R01375 (L-glutamine:phenylpyruvate aminotransferase): L-Glutamine + Phenylpyruvate <=> 2-Oxoglutaramate + L-Phenylalanine
- MetaCyc 2.6.1.64-RXN: L-glutamine + 3-phenyl-2-oxopropanoate <=> 2-oxoglutaramate + L-phenylalanine
- Rhea 17593: 3-phenylpyruvate + L-glutamine = 2-oxoglutaramate + L-phenylalanine
- SABIO-RK 1577: L-Glutamine + Phenylpyruvate = L-Phenylalanine + 2-Oxoglutaramate
- ModelSEED rxn01001 (L-Glutamine:phenylpyruvate aminotransferase; L-glutamine:phenylpyruvate aminotransferase; R01375; glutamine transaminase K; glutamine-phenylpyruvate aminotransferase; glutamine-phenylpyruvate transaminase): L-Glutamine + Phenylpyruvate = L-Phenylalanine + 2-Oxoglutaramate
- ModelSEED rxn33389 (L-Glutamine:phenylpyruvate aminotransferase; L-glutamine:phenylpyruvate aminotransferase; glutamine transaminase K; glutamine-phenylpyruvate aminotransferase; glutamine-phenylpyruvate transaminase; rxn644_p): L-Glutamine + Phenylpyruvate = L-Phenylalanine + 2-Oxoglutaramate
- ModelSEED rxn33390 (L-Glutamine:phenylpyruvate aminotransferase; L-glutamine:phenylpyruvate aminotransferase; glutamine transaminase K; glutamine-phenylpyruvate aminotransferase; glutamine-phenylpyruvate transaminase; rxn644_m): L-Glutamine + Phenylpyruvate = L-Phenylalanine + 2-Oxoglutaramate
